Possible Homo sapiens genes, matched automatically to the figure's text: AN, PERP, CAT

Caption: Node color is proportional to the differential degree (fold-change value) of lncRNAs/PCGs; edge width corresponds to the degree of change in the correlation. (A) Path:04115_1: risk lncRNA-associated subpathway region belonging to the p53 signaling pathway. (B) Path:04068_1: risk lncRNA-associated subpathway region belonging to the FoxO signaling pathway. (C) Path:00230_1: risk lncRNA-associated subpathway region belonging to purine metabolism.
Paper: LncSubpathway: a novel approach for identifying dysfunctional subpathways associated with risk lncRNAs by integrating lncRNA and mRNA expression profiles and pathway topologies. Yanjun Xu, et al. Oncotarget. 2017 Feb 28;8(9):15453-15469. PMC5362499, F4
Pathway figure: LncSubpathway: a novel approach for identifying dysfunctional subpathways associated with risk lncRNAs by integrating lncRNA and mRNA expression profiles and pathway topologies
